Cardiac metabolism of glucose, fatty acids, and ketones involves several major metabolic pathways
Decoding cardiac metabolic reprogramming through single-cell multi-omics: from mechanisms to therapeutic applications. Wanqi Rong, et al. Front Cell Dev Biol. 2025 Dec 01;13(NA). PMC12703632, F1

The cardiac metabolism of glucose, fatty acids, and ketones involves several major metabolic pathways. Glucose metabolism (blue) can be categorized into glycolysis and downstream pyruvate metabolism/glucose oxidation. Fatty acid oxidation (yellow) is regulated by malonyl-CoA, an endogenous inhibitor. Ketone oxidation (green) is primarily described using β-hydroxybutyrate (βOHB), the main circulating ketone body. The TCA cycle incorporates acetyl-CoA derived from these pathways and generates reducing equivalents —NADH and FADH2 — which enter the electron transport chain (ETC.) to drive ATP production

Candidate Homo sapiens genes, from OCR of the figure and alias matching: CD36, LAT, MTOR, BDH1
